N-(5Z,8Z,11Z,14Z-eicosatetraenoyl)-(4R)-hydroxysphinganine + H2O = (4R)-hydroxysphinganine + (5Z,8Z,11Z,14Z)-eicosatetraenoate
Rhea reaction RHEA:45380

Participants:
- N-(5Z,8Z,11Z,14Z-eicosatetraenoyl)-(4R)-hydroxysphinganine [N-arachidonoylphytosphingosine]: CHEBI:85207; formula C38H69NO4, charge 0; SMILES CCCCC/C=C\C/C=C\C/C=C\C/C=C\CCCC(=O)N[C@@H](CO)[C@H](O)[C@H](O)CCCCCCCCCCCCCC
- H2O [water]: CHEBI:15377; formula H2O, charge 0; SMILES O
- (4R)-hydroxysphinganine [phytosphingosine(1+)]: CHEBI:64124; formula C18H40NO3, charge 1; SMILES CCCCCCCCCCCCCC[C@@H](O)[C@@H](O)[C@@H]([NH3+])CO
- (5Z,8Z,11Z,14Z)-eicosatetraenoate [arachidonate]: CHEBI:32395; formula C20H31O2, charge -1; SMILES CCCCC/C=C\C/C=C\C/C=C\C/C=C\CCCC(=O)[O-]
Reaction SMILES (left to right): CCCCC/C=C\C/C=C\C/C=C\C/C=C\CCCC(=O)N[C@@H](CO)[C@H](O)[C@H](O)CCCCCCCCCCCCCC.[H]O[H]>>CCCCCCCCCCCCCC[C@@H](O)[C@@H](O)[C@@H]([NH3+])CO.CCCCC/C=C\C/C=C\C/C=C\C/C=C\CCCC(=O)[O-]
Status: approved, chemically balanced.
Specific form of: an N-acyl-(4R)-4-hydroxysphinganine + H2O = (4R)-hydroxysphinganine + a fatty acid (RHEA:33555)

Enzymes curated in Swiss-Prot (2 proteins, 2 organisms):
- Homo sapiens (Human): ACER3, Alkaline ceramidase 3 (Q9NUN7; physiological direction left-to-right; experimental; PMID:20068046)
- Mus musculus (Mouse): Acer3, Alkaline ceramidase 3 (Q9D099; physiological direction left-to-right; by similarity)

Literature: PMID:20068046
